PLC-delta (Phosphlipase C-delta)
Signalling relations curated in SPIKE. Organism: Homo sapiens.

Family with members: PLCD1, PLCD3, PLCD4